Organism: Homo sapiens
Modification: acetylation

Substrates and sites (the sources may list a subunit or partner of the modifying enzyme):
H3-3B: Lys10 [SIGNOR; PMID 34811519]; Lys15 [SIGNOR; PMID 34811519]
H3-4: Lys10 [SIGNOR; PMID 34811519]; Lys15 [SIGNOR; PMID 34811519]
H3-5: Lys10 [SIGNOR; PMID 34811519]; Lys15 [SIGNOR; PMID 34811519]
H3-7: Lys10 [SIGNOR; PMID 34811519]; Lys15 [SIGNOR; PMID 34811519]
H3C13: Lys10 [SIGNOR; PMID 34811519]; Lys15 [SIGNOR; PMID 34811519]
H3C3: Lys10 [SIGNOR; PMID 34811519]; Lys15 [SIGNOR; PMID 34811519]
H3Y1: Lys10 [SIGNOR; PMID 34811519]
H3Y2: Lys10 [SIGNOR; PMID 34811519]

Enzyme: USP22
Protein name: Ubiquitin carboxyl-terminal hydrolase 22